Type: protein
Organism: Homo sapiens

Curated causal relations that act on it:
- ERK1/2 (protein family: MAPK3, MAPK1) up-regulates [this protein] by phosphorylation at Ser353 (DSAIDTWsPSEWQMA).
  Evidence (PMID 11259409; Homo sapiens): When subjected to phosphorylation by erk, the most efficient decrease in erk phosphorylation was observed with the s353a mutantamong the mechanisms underlying k protein ability to confer increased transcriptional output are interconversion of duplex and single-stranded dna (59) and association with the c/ebp_ (60), each of which could be better affected by the phosphorylated form of the k protein, which may increase affinity to associated proteins or dna.
- JNK (protein family: MAPK8, MAPK9, MAPK10) up-regulates [this protein] by phosphorylation at Ser216 (ILDLISEsPIKGRAQ), Ser353 (DSAIDTWsPSEWQMA).
  Evidence (PMID 11259409; Homo sapiens): Using modified jnk and its atp analogue enables the detection of novel jnk substrates. Among substrates identified using this approach is [this protein], which is involved in transcription and post-transcriptional mrna metabolism. The newly identified substrate can be phosphorylated by jnk on amino acids 216 and 353, which contribute to [this protein] mediated transcriptional activities.
- MAPK10 (Mitogen-activated protein kinase 10) up-regulates the activity of [this protein] by phosphorylation at Ser353 (DSAIDTWsPSEWQMA), Ser216 (ILDLISEsPIKGRAQ).
  Evidence (PMID 11259409; Homo sapiens, HEK-293 cell): JNK Phosphorylation of HnRNP K Increases Its Transcriptional Activity. the primary site for JNK phosphorylation consists of serines 216 and 353 on the K protein.
- MAPK8 (Mitogen-activated protein kinase 8) up-regulates the activity of [this protein] by phosphorylation at Ser353 (DSAIDTWsPSEWQMA), Ser216 (ILDLISEsPIKGRAQ).
  Evidence (PMID 11259409; Homo sapiens): The current studies demonstrate the identification of hnrnp-k as a jnk and erk substrate. The phosphoacceptor sites for jnk and erk on the k protein are different, and indeed, erk phosphorylation results in biological consequences different from those of phosphorylation by jnk (49). Whereas erk phosphorylation on aa 284 and 353 contributes to k protein nuclear export and concomitant inhibition of rna translation (49), phosphorylation by k protein on aa 216 and 353 increases the transcriptional effects of the k protein.
- MAPK8 (Mitogen-activated protein kinase 8) up-regulates [this protein] by phosphorylation at Ser216 (ILDLISEsPIKGRAQ), Ser353 (DSAIDTWsPSEWQMA).
  Evidence (PMID 11259409; Homo sapiens): The current studies demonstrate the identification of hnrnp-k as a jnk and erk substrate. The phosphoacceptor sites for jnk and erk on the k protein are different, and indeed, erk phosphorylation results in biological consequences different from those of phosphorylation by jnk (49). Whereas erk phosphorylation on aa 284 and 353 contributes to k protein nuclear export and concomitant inhibition of rna translation (49), phosphorylation by k protein on aa 216 and 353 increases the transcriptional effects of the k protein.
- MAPK10 (Mitogen-activated protein kinase 10) down-regulates the activity of [this protein] by phosphorylation at Ser284 (RRDYDDMsPRRGPPP).
  Evidence (PMID 11231586): Mitogen-activated protein kinase/extracellular-signal-regulated kinase (MAPK/ERK) efficiently phosphorylates hnRNP-K both in vitro and in vivo at serines 284 and 353. Our results establish the role of MAPK/ERK in phosphorylation-dependent cellular localization of hnRNP-K, which is required for its ability to silence mRNA translation.
- MAPK3 (Mitogen-activated protein kinase 3) down-regulates the activity of [this protein] by phosphorylation at Ser284 (RRDYDDMsPRRGPPP).
  Evidence (PMID 11231586; Homo sapiens): Erk phosphorylation drives cytoplasmic accumulation of hnrnp-k and inhibition of mrna translation mitogen-activated protein kinase/extracellular-signal-regulated kinase (mapk/erk) efficiently phosphorylates hnrnp-k both in vitro and in vivo at serines 284 and 353.
- MAPK3 (Mitogen-activated protein kinase 3) down-regulates [this protein] by phosphorylation at Ser284 (RRDYDDMsPRRGPPP).
  Evidence (PMID 16564677; Homo sapiens): Erk phosphorylation drives cytoplasmic accumulation of hnrnp-k and inhibition of mrna translation mitogen-activated protein kinase/extracellular-signal-regulated kinase (mapk/erk) efficiently phosphorylates hnrnp-k both in vitro and in vivo at serines 284 and 353.
- PRKCD (Protein kinase C delta type) down-regulates [this protein] by phosphorylation at Ser302 (GRGGRGGsRARNLPL).
  Evidence (PMID 10329716; Homo sapiens): Ser302 is a major k protein site phosphorylated by pkcdelta in vitrothe ability of pkc_ to inducibly bind and phosphorylate k protein may serve not only to alter the activity of k protein itself, but k protein may also provide an avenue for pkc_ to engage in a cross-talk with other k protein molecular partners in response to specific changes in the extracellular environment
- SRC (Proto-oncogene tyrosine-protein kinase Src) down-regulates [this protein] by phosphorylation at Tyr234 (PNFYDETyDYGGFTM), Tyr72 (IKALRTDyNASVSVP), Tyr230 (QPYDPNFyDETYDYG), Tyr236 (FYDETYDyGGFTMMF), Tyr225 (IKGRAQPyDPNFYDE), Tyr380 (YAGGRGSyGDLGGPI).
  Evidence (PMID 12052863; Homo sapiens): We show that hnrnp k and the c-src kinase specifically interact with each other, leading to c-src activation and tyrosine phosphorylation of hnrnp k in vivo and in vitro. c-src-mediated phosphorylation reversibly inhibits the binding of hnrnp k to the differentiation control element (dice) of the lox mrna 3' untranslated region in vitro and specifically derepresses the translation of dice-bearing mrnas in vivo.We confirmed that tyr 230, 234, 236, and 380 are phosphorylated and identified two additional targets of c-src, tyr 72 and tyr 225 (data not shown).
- PRKCD (Protein kinase C delta type) acts, with unknown effect, on [this protein] by phosphorylation at Ser302 (GRGGRGGsRARNLPL).
  Evidence (PMID 10329716; Homo sapiens): We have shown that PKCδ binds and phosphorylates K protein. These observations broaden the range of K protein interactions. PKCδ targets Ser302, which is located in the middle of what appears to be a highly interactive KI domain

Regulated entity: HNRNPK
Identifier: P61978
Protein name: Heterogeneous nuclear ribonucleoprotein K